Uncharacterized protein YqgA (yqgA, b2966, UniProt Q46831)

Organism: Escherichia coli K-12 MG1655
General function: plasma membrane

Gene Ontology
Function: integral component of membrane; plasma membrane